A lipid-related gene of Danio rerio (LIPID MAPS Proteome Database).

GO function: N-acylneuraminate cytidylyltransferase activity (IDA)
GO process: lipopolysaccharide biosynthetic process (IEA)
GO component: cytoplasm (IDA)
Domains: Acylneuraminate cytidylyltransferase; HAD-like domain; Nucleotide-diphospho-sugar transferases

The entry described above is cmasb, cytidine monophosphate N-acetylneuraminic acid synthetase b (Danio rerio).